Pathway figure: Antioxidant mechanism of GSH and Cys
Paper: PMC6991186
